Caption: Potential target metabolic pathway of EA in the treatment of fever in rats. The green box shows the differential metabolites, ↑ level up, ↓ level down; The red box shows the regulated inflammatory factors. # p < 0.05, ## p < 0.01 vs. NG; * p < 0.05, ** p < 0.01, *** p < 0.001 vs. MG.
Paper: Serum Metabolomics Based on GC-MS Reveals the Antipyretic Mechanism of Ellagic Acid in a Rat Model. Fengfeng Xie, et al. Metabolites. 2022 Jun;12(6):479. PMC9228490, F10
Pathway figure: Serum Metabolomics Based on GC-MS Reveals the Antipyretic Mechanism of Ellagic Acid in a Rat Model
